# NagR - Shewanellaceae

Organism: Shewanellaceae
Source: RegPrecise 3
Regulator type: Transcription factor
Regulation mode: repressor
Genomes: Shewanella sp MR-4 (20 genes); Shewanella sp MR-7 (20 genes); Shewanella sp ANA-3 (19 genes); Shewanella oneidensis MR-1 (16 genes); Shewanella piezotolerans WP3 (19 genes); Shewanella denitrificans OS217 (11 genes); Shewanella putrefaciens CN-32 (7 genes); Shewanella loihica PV-4 (8 genes); Shewanella baltica OS155 (12 genes); Shewanella amazonensis SB2B (10 genes); Shewanella sp W3-18-1 (6 genes); Shewanella woodyi ATCC 51908 (19 genes); Shewanella pealeana ATCC 700345 (10 genes); Shewanella sediminis HAW-EB3 (9 genes); Shewanella halifaxensis HAW-EB4 (9 genes)
Most common sites: AATGACAACGCTGTCATT, CATGACAGCGTTGTCATT, AATGACAGCGTTGTCTTT, AATGACAACGCTGTCATC, AATGACAGCGTTGTCATT, AATGACAACGTTGTCATT

Regulated gene orthologs, most conserved first:
- nagP (N-acetylglucosamine transporter, NagP): 15 of 15 genomes (Shewmr4_2931, Shewmr7_3013, Shewana3_3110, SO_3503, swp_3698, Sden_2702, Sputcn32_1080, Shew_1119, Sbal_1088, Sama_0948, Sputw3181_3084, Swoo_1315, Spea_1104, Ssed_1215, Shal_1152)
- nagK (N-acetylglucosamine kinase of eukaryotic type (EC 2.7.1.59)): 15 of 15 genomes (Shewmr4_2935, Shewmr7_3017, Shewana3_3114, SO_3507, swp_3703, Sden_2706, Sputcn32_1076, Shew_1116, Sbal_1084, Sama_0944, Sputw3181_3089, Swoo_1312, Spea_1101, Ssed_1212, Shal_1149)
- nagA (N-acetylglucosamine-6-phosphate deacetylase (EC 3.5.1.25)): 15 of 15 genomes (Shewmr4_2933, Shewmr7_3015, Shewana3_3112, SO_3505, swp_3701, Sden_2704, Sputcn32_1078, Shew_1117, Sbal_1086, Sama_0946, Sputw3181_3087, Swoo_1313, Spea_1102, Ssed_1213, Shal_1150)
- omp_nag (N-acetylglucosamine-regulated TonB-dependent outer membrane receptor): 14 of 15 genomes (Shewmr4_2942, Shewmr7_3024, Shewana3_3121, SO_3514, swp_3712, Sden_2708, Sputcn32_1074, Shew_1112, Sama_0938, Sputw3181_3091, Swoo_1305, Spea_1097, Ssed_1208, Shal_1145)
- nagX (N-acetylglucosamine related transporter, NagX): 14 of 15 genomes (Shewmr4_2932, Shewmr7_3014, Shewana3_3111, SO_3504, swp_3700, Sden_2703, Sputcn32_1079, Shew_1118, Sbal_1087, Sama_0947, Swoo_1314, Spea_1103, Ssed_1214, Shal_1151)
- trpX (Tryptophan halogenase): 13 of 15 genomes (Shewmr4_2941, Shewmr7_3023, Shewana3_3120, SO_3513, swp_3711, Sden_2707, Shew_1113, Sbal_1079, Sama_0939, Swoo_1306, Spea_1098, Ssed_1209, Shal_1146)
- hex (Beta-hexosaminidase (EC 3.2.1.52)): 13 of 15 genomes (Shewmr4_2936, Shewmr7_3018, Shewana3_3115, SO_3509, swp_3705, Sden_0553, Sputcn32_1075, Sama_0943, Sputw3181_3090, Swoo_1311, Spea_1100, Ssed_1211, Shal_1148)
- sapC (Peptide transport system permease protein sapC (TC 3.A.1.5.5)): 10 of 15 genomes (Shewmr4_2940, Shewmr7_3022, Shewana3_3119, SO_3512, swp_3709, Shew_1114, Swoo_1307, Spea_1099, Ssed_1210, Shal_1147)
- nagB2 (Glucosamine-6-phosphate deaminase [isomerizing], alternative (EC 3.5.99.6)): 9 of 15 genomes (Shewmr4_2934, Shewmr7_3016, Shewana3_3113, SO_3506, Sden_2705, Sputcn32_1077, Sbal_1085, Sama_0945, Sputw3181_3088)
- mcp_nag (N-acetylglucosamine regulated methyl-accepting chemotaxis protein): 8 of 15 genomes (Shewmr4_2937, Shewmr7_3019, Shewana3_3116, SO_3510, swp_3706, Sbal_1082, Sama_0942, Swoo_1310)
- chiA (Chitinase (EC 3.2.1.14)): 7 of 15 genomes (Shewmr4_2805, Shewmr7_2888, Shewana3_2984, swp_0647, Sden_2136, Sbal_3083, Swoo_1100)
- pilM (homolog of type IV pilus assembly protein PilM): 7 of 15 genomes (Shewmr4_2938, Shewmr7_3020, Shewana3_3117, swp_3707, Sbal_1081, Sama_0941, Swoo_1309)
- cbp (Chitn and N-acetylglucosamine-binding protein A): 6 of 15 genomes (Shewmr4_3027, Shewmr7_0947, SO_1072, Sden_1030, Sbal_0896, Swoo_3879)
- duf81 (protein of unknown function DUF81): 6 of 15 genomes (Shewmr4_2939, Shewmr7_3021, Shewana3_3118, swp_3708, Sbal_1080, Swoo_1308)
- nagB (Glucosamine-6-phosphate deaminase (EC 3.5.99.6)): 6 of 15 genomes (swp_4289, Shew_0815, Swoo_0943, Spea_0760, Ssed_0844, Shal_0813)
- SO0852 (Type IV fimbrial biogenesis protein PilV): 5 of 15 genomes (Shewmr4_0708, Shewmr7_3314, Shewana3_3426, SO_0852, swp_4634)
- SO0851 (prepilin-type cleavage/methylation-like protein): 5 of 15 genomes (Shewmr4_0707, Shewmr7_3315, Shewana3_3427, SO_0851, swp_4633)
- SO0850 (Type IV fimbrial biogenesis protein PilX): 5 of 15 genomes (Shewmr4_0706, Shewmr7_3316, Shewana3_3428, SO_0850, swp_4632)
- SO0854 (Type IV pilus biogenesis protein PilE): 4 of 15 genomes (Shewmr4_0710, Shewmr7_3312, Shewana3_3424, SO_0854)
- SO0853 (Type IV fimbrial biogenesis protein FimT): 4 of 15 genomes (Shewmr4_0709, Shewmr7_3313, Shewana3_3425, SO_0853)
- nagR (Transcriptional regulator of N-acetylglucosamine utilization, LacI family): 4 of 15 genomes (Shewmr4_2943, Shewmr7_3025, Shewana3_3122, Sden_2709)
- cbp2 (putative chitn-binding protein, exported): 2 of 15 genomes (swp_3933, Spea_3159)
- cdxA (Chitodextrinase precursor (EC 3.2.1.14)): 2 of 15 genomes (Sbal_2491, Swoo_2719)
- chiA3 (chitodextrinase): 1 of 15 genomes (swp_2992)
- pdaA (Peptidoglycan N-acetylglucosamine deacetylase): 1 of 15 genomes (Swoo_4312)
- omp_nag2 (N-acetylglucosamine-regulated TonB-dependent outer membrane receptor): 1 of 15 genomes (Swoo_3939)

Biological process: N-acetylglucosamine utilization
Effector: N-acetylglucosamine
Regulator family: LacI
